Organism: Porphyromonas gingivalis (strain ATCC BAA-308 / W83)

Sub-pathway: N-formimidoyl-L-glutamate from L-histidine
Step 3 of 3: Imidazolonepropionase, gene hutI (PG_0328), UniProt Q7MX82, EC 3.5.2.7
  4-imidazolone-5-propanoate + H2O = N-formimidoyl-L-glutamate [RHEA:23660]
  Cofactors: Zn(2+), Fe(3+)
  Location: Cytoplasm
  Function: Catalyzes the hydrolytic cleavage of the carbon-nitrogen bond in imidazolone-5-propanoate to yield N-formimidoyl-L-glutamate. It is the third step in the universal histidine degradation pathway.
  Evidence for the pathway: by sequence model

Pathway: L-histidine degradation into L-glutamate (amino-acid degradation) in Porphyromonas gingivalis (strain ATCC BAA-308 / W83).
